MNXR165337: cyclopropane-fatty-acyl-phospholipid synthase

Reaction: S-adenosyl-L-homocysteine + a [phospholipid]-8-(cis-2-hexylcyclopropyl)octanoate = S-adenosyl-L-methionine + a (9Z)-hexadecenoyl-containing glycerolipid
Not balanced or not checked.
EC numbers: 2.1.1.79 (cyclopropane-fatty-acyl-phospholipid synthase)

The same reaction in each source database:
- MetaCyc RXN1G01-65: S-adenosyl-L-methionine + a [phospholipid]-palmitoleate => a [phospholipid]-8-(cis-2-hexylcyclopropyl)octanoate + S-adenosyl-L-homocysteine + H+
